Olig1 (oligodendrocyte transcription factor 1)
Mus musculus, TRRUST v2

Content: regulatory links found by sentence-based text mining and checked by hand

Targets, direction not stated (1):
- Smad3 (SMAD family member 3): PMID 23720758
